hsa-miR-2054
Homo sapiens, miRTarBase

Content: experimentally tested microRNA to target interactions; genes are those of the organism named

Weak evidence from HITS-CLIP, PMID 19536157 (5):
GRID2IP, MTF1, VIL1, YIPF6, ZNF35

Weak evidence from HITS-CLIP, PMID 22927820 (1):
- MRRF (mitochondrial ribosome recycling factor)

Weak evidence from HITS-CLIP, PMID 23313552 (3):
IKBKG, BTG1, SIKE1

Weak evidence from HITS-CLIP, PMID 23706177 (1):
OLR1

Weak evidence from HITS-CLIP, PMID 23824327 (7):
- NTNG2 (netrin G2)
- TUBD1 (tubulin delta 1)
- BBX (BBX high mobility group box domain containing)
- SUMO2 (small ubiquitin like modifier 2)
- POC5 (POC5 centriolar protein)
- SLC23A3 (solute carrier family 23 member 3)
- PTPN4 (protein tyrosine phosphatase non-receptor type 4)

Weak evidence from HITS-CLIP, PMID 24906430 (1):
- ACVR2B (activin A receptor type 2B)

Weak evidence from HITS-CLIP, PMID 27418678 (1):
NTNG1

Weak evidence from PAR-CLIP, PMID 20371350 (10):
- CSDE1 (cold shock domain containing E1)
- EIF1 (eukaryotic translation initiation factor 1)
- FANCF (FA complementation group F)
- LINS1 (lines homolog 1)
- MLLT10 (MLLT10 histone lysine methyltransferase DOT1L cofactor)
- N4BP1 (NEDD4 binding protein 1)
- RHOA (ras homolog family member A)
- SRFBP1 (serum response factor binding protein 1)
- ZNF138 (zinc finger protein 138)
- ZNF544 (zinc finger protein 544)

Weak evidence from PAR-CLIP, PMID 21572407 (18):
GOSR1, MAP4K2, GSG1, GLRX5, SATB1, HCFC2, RNF138, MTF2, REL, DSTN, GRB2, PNPO, ZNF107, KLHL42, GATA6, ING1, RORA, FYRD1

Weak evidence from PAR-CLIP, PMID 22012620 (4):
GPR176, TFAM, MAPK7, PLEKHA6

Weak evidence from PAR-CLIP, PMID 22100165 (3):
BACE2, IFIT1, TYRP1

Weak evidence from PAR-CLIP, PMID 23446348 (6):
- EIF1AX (eukaryotic translation initiation factor 1A X-linked)
- ISCA2 (iron-sulfur cluster assembly 2)
- NICN1 (nicolin 1, tubulin polyglutamylase complex subunit)
- RAN (RAN, member RAS oncogene family)
- UBB (ubiquitin B)
- ZNF620 (zinc finger protein 620)

Weak evidence from PAR-CLIP, PMID 23592263 (10):
- AKT3 (AKT serine/threonine kinase 3)
- CDK6 (cyclin dependent kinase 6)
- CNOT6L (CCR4-NOT transcription complex subunit 6 like)
- EDEM3 (ER degradation enhancing alpha-mannosidase like protein 3)
- GNPNAT1 (glucosamine-phosphate N-acetyltransferase 1)
- NECAP1 (NECAP endocytosis associated 1)
- SERBP1 (SERPINE1 mRNA binding protein 1)
- TMEM64 (transmembrane protein 64)
- TRPS1 (transcriptional repressor GATA binding 1)
- TSC22D2 (TSC22 domain family member 2)

Weak evidence from PAR-CLIP, PMID 24398324 (3):
- H2BC5 (H2B clustered histone 5)
- KIF5B (kinesin family member 5B)
- TXNIP (thioredoxin interacting protein)

Weak evidence from PAR-CLIP, PMID 26701625 (1):
ERO1A

Weak evidence from PAR-CLIP, PMID 27292025 (1):
- MTURN (maturin, neural progenitor differentiation regulator homolog)
